PRPF31: innate immunity interactions
Curated in InnateDB. Organism: Homo sapiens.

AES interacts with PRPF31 (physical association). two hybrid, PMID 25416956
PRR5 interacts with PRPF31 (physical association). anti tag coimmunoprecipitation, kidney cell line, PMID 17461779